MNXR187509: reaction in the MetaNetX namespace

Reaction: a reduced two electron carrier + O2 + 4'-hydroxy-4,4'-diapolycopen-4-al = 4',4'-dihydroxy-4,4'-diapolycopen-4-al + Acceptor + H2O
Not balanced or not checked.
Compounds:
- a reduced two electron carrier (MNXM36; metacycM:Donor-H2), H4*, charge 0, SMILES [H][*]([H])([H])[H]
- O2 (MNXM735438; chebi:15379), O2, charge 0, SMILES O=O
- 4'-hydroxy-4,4'-diapolycopen-4-al (MNXM818649; metacycM:CPD-20454), C30H38O2, charge 0, SMILES C/C(C=O)=C\C=C\C(C)=C\C=C\C(C)=C\C=C\C=C(C)\C=C\C=C(C)\C=C\C=C(/C)CO
- 4',4'-dihydroxy-4,4'-diapolycopen-4-al (MNXM818650; metacycM:CPD-20455), C30H38O3, charge 0, SMILES C/C(C=O)=C\C=C\C(C)=C\C=C\C(C)=C\C=C\C=C(C)\C=C\C=C(C)\C=C\C=C(/C)C(O)O
- Acceptor (MNXM8975; keggC:C00028)
- H2O (WATER; mnx:WATER), H2O, charge 0, SMILES [H]O[H]

The same reaction in each source database:
- MetaCyc RXN-18991: 4'-hydroxy-4,4'-diapolycopen-4-al + a reduced two electron carrier + dioxygen => 4',4'-dihydroxy-4,4'-diapolycopen-4-al + an oxidized electron carrier + H2O
- ModelSEED rxn47556: O2 + Donor-H2 + 4'-hydroxy-4,4'-diapolycopen-4-al = H2O + Acceptor + 4',4'-dihydroxy-4,4'-diapolycopen-4-al
